Regulated entity: IL9R
Type: protein
Organism: Homo sapiens
Identifier: Q01113
Protein name: Interleukin-9 receptor

Curated causal relations that act on it:
- IL9 (Interleukin-9) up-regulates IL9R by binding.
  Evidence (PMID 10642536; Homo sapiens): Interleukin 9 (il-9) exerts its pleiotropic effects through the il-9 receptor (il-9r) complex, which consists of the il-9r alpha-chain, which determines the cytokine specificity, and the il-2 receptor gamma-chain